Increase, Reactive oxygen species
Key event 1115, AOP-Wiki

Level of organisation: Cellular
Cell type: cell
Organ: organ
Component: process reactive oxygen species biosynthetic process (GO:1903409), object reactive oxygen species (CHEBI:26523), action increased
Upstream events: Mitochondrial electron transport chain, disrupted; Bile accumulation, Pathological condition; Unknown, MIE; Activation, NADPH Oxidase; Increase, Oxidative Stress / Activation, PMK-1 P38 MAPK; Increase, Liver steatosis; Increase, Mitochondrial dysfunction; Deposition of Energy; Increased, recruitment of inflammatory cells; Binding of agonist, Angiotensin II receptor type 1 receptor (AT1R); Increased Ang II type 1 receptor (AT1R); Deposition of Ionizing Energy; Frustrated phagocytosis; Oxidation, Glutathione (To be considered with MIE); Substance interaction with the lung resident cell membrane components; Increase, Cytotoxicity (epithelial cells); Depletion, GSH; Estrogen receptor alpha inactivation; Increased, essential element imbalance; Decrease, Coupling of oxidative phosphorylation; Inhibition of PI3K-Akt pathway
Downstream events: Decreased, Nitric Oxide; Increase, Oxidative Stress; Peptide Oxidation; Increased, Oncotic Necrosis; Increase, Mitochondrial dysfunction; Oxidation of membrane lipids; Oxidation/denatuation of membrane proteins; Increase, porcupine-induced Wnt secretion and Wnt signaling activation; Increase, Oxidative DNA damage; Increased, DNA damage and mutation; Increased activation, Nuclear factor kappa B (NF-kB); Increase, Protein oxidation; Decrease, Mitochondrial membrane potential; Increase, Lipid peroxidation; Increase, Extracellular matrix deposition; Increased Sodium-sensitive hypertension; Increase, D1 protein deactivation; Decrease, Photosystem II efficiency; Secondary genotoxicity; Apoptosis; Decreased, PPAR-gamma activation; Increase, CNS Neural cell death; Antagonism, Estrogen receptor; Decrease, Vascular integrity; Pyroptosis
Taxa (evidence): Vertebrates (high), human (moderate), human and other cells in culture (moderate), mouse (moderate), crustaceans (high), Lemna minor (high), zebrafish (high)
Life stages: All life stages (high)
Sex: Unspecific (high), Mixed (high)

Part of:
- Calcium-mediated neuronal ROS production and energy imbalance (AOP 26, as key event)
- Cholestatic Liver Injury induced by Inhibition of the Bile Salt Export Pump (ABCB11) (AOP 27, as key event)
- unknown MIE leading to renal failure and mortality (AOP 186, as key event)
- NADPH oxidase and P38 MAPK activation leading to reproductive failure in Caenorhabditis elegans (AOP 207, as key event)
- Inhibition of fatty acid beta oxidation leading to nonalcoholic steatohepatitis (NASH) (AOP 213, as key event)
- Mitochondrial complex inhibition leading to liver injury (AOP 273, as key event)
- Adverse outcome pathway on photochemical toxicity initiated by light exposure (AOP 282, as molecular initiating event)
- Increase in reactive oxygen species (ROS) leading to human treatment-resistant gastric cancer (AOP 298, as molecular initiating event)
- Deposition of energy leading to population decline via DNA oxidation and follicular atresia (AOP 299, as key event)
- Frustrated phagocytosis-induced lung cancer (AOP 303, as key event)
- Deposition of energy leading to population decline via DNA oxidation and oocyte apoptosis (AOP 311, as key event)
- Binding to ACE2 leading to lung fibrosis (AOP 319, as key event)
- Increase in reactive oxygen species leading to growth inhibition via oxidative DNA damage and cell cycle disruption (AOP 324, as molecular initiating event)
- Increase in reactive oxygen species leading to growth inhibition via oxidative DNA damage and cell death (AOP 325, as molecular initiating event)
- Increase in reactive oxygen species leading to growth inhibition via lipid peroxidation and decreased cell proliferation (AOP 326, as molecular initiating event)
- Excessive reactive oxygen species production leading to mortality (1) (AOP 327, as molecular initiating event)
- Excessive reactive oxygen species production leading to mortality (2) (AOP 328, as molecular initiating event)
- Excessive reactive oxygen species production leading to mortality (3) (AOP 329, as molecular initiating event)
- Excessive reactive oxygen species production leading to mortality (4) (AOP 330, as molecular initiating event)
- Increase in reactive oxygen species leading to growth inhibition via lipid peroxidation and cell death (AOP 331, as molecular initiating event)
- Increase in reactive oxygen species leading to growth inhibition via protein oxidation and decreased cell proliferation (AOP 332, as molecular initiating event)
- Increase in reactive oxygen species leading to growth inhibition via protein oxidation and cell death (AOP 333, as molecular initiating event)
- Angiotensin II type 1 receptor (AT1R) agonism leading to lung fibrosis (AOP 382, as key event)
- Inhibition of Angiotensin-converting enzyme 2 leading to liver fibrosis (AOP 383, as key event)
- Hyperactivation of ACE/Ang-II/AT1R axis leading to chronic kidney disease (AOP 384, as key event)
- Deposition of ionizing energy leading to population decline via inhibition of photosynthesis (AOP 386, as key event)
- Deposition of ionising energy leading to population decline via mitochondrial dysfunction (AOP 387, as key event)
- Deposition of ionizing energy leads to population decline via impaired meiosis (AOP 396, as key event)
- Frustrated phagocytosis leads to malignant mesothelioma (AOP 409, as key event)
- Oxidation and antagonism of reduced glutathione leading to mortality via acute renal failure (AOP 413, as key event)
- Aryl hydrocarbon receptor activation leading to lung cancer through IL-6 toxicity pathway (AOP 416, as key event)
- Aryl hydrocarbon receptor activation leading to impaired lung function through AHR-ARNT toxicity pathway (AOP 418, as key event)
- Toxicological mechanisms of hepatocyte apoptosis through the PARP1 dependent cell death pathway (AOP 423, as molecular initiating event)
- Interaction with lung resident cell membrane components leads to lung cancer (AOP 451, as key event)
- Activation of reactive oxygen species leading the atherosclerosis (AOP 462, as molecular initiating event)
- DNA adduct formation leading to kidney failure (AOP 472, as key event)
- Adverse Outcome Pathways diagram related to PBDEs associated male reproductive toxicity (AOP 476, as molecular initiating event)
- AOPs of amorphous silica nanoparticles: ROS-mediated oxidative stress increased respiratory dysfunction and diseases. (AOP 481, as molecular initiating event)
- Increased reactive oxygen species production leading to decreased cognitive function (AOP 488, as molecular initiating event)
- Glutathione conjugation leading to reproductive dysfunction via oxidative stress (AOP 492, as key event)
- ERa inactivation alters mitochondrial functions and insulin signalling in skeletal muscle and leads to insulin resistance and metabolic syndrome (AOP 497, as key event)
- Activation of MEK-ERK1/2 leads to deficits in learning and cognition via ROS and apoptosis (AOP 500, as key event)
- Reactive Oxygen Species (ROS) formation leads to cancer via inflammation pathway (AOP 505, as molecular initiating event)
- The AOP framework on ROS-mediated oxidative stress induced vascular disrupting effects (AOP 511, as molecular initiating event)
- Reactive Oxygen (ROS) formation leads to cancer via Peroxisome proliferation-activated receptor (PPAR) pathway (AOP 513, as molecular initiating event)
- Essential element imbalance leads to reproductive failure via oxidative stress (AOP 521, as key event)
- Succinate dehydrogenase (SDH) inhibition leads to oxidative stress (AOP 534, as key event)
- Oxidative Stress in the Fish Ovary Leads to Reproductive Impairment via Reduced Vitellogenin Production (AOP 540, as molecular initiating event)
- Decreased DNA methylation of FAM50B/PTCHD3 leading to IQ loss of children via PI3K-Akt pathway (AOP 569, as key event)
- Emerging OPFRS reproductive outcome pathway (AOP 595, as molecular initiating event)
- Excessive reactive oxygen species leading to growth inhibition via protein oxidation and cell injury/death (AOP 596, as molecular initiating event)
- Excessive reactive oxygen species leading to growth inhibition via protein oxidation and reduced cell proliferation (AOP 598, as molecular initiating event)
- Excessive reactive oxygen species leading to growth inhibition via fatty acid oxidation and cell injury/death (AOP 599, as molecular initiating event)
- Excessive reactive oxygen species leading to growth inhibition via fatty acid oxidation and reduced cell growth (AOP 600, as molecular initiating event)
- Excessive reactive oxygen species leading to growth inhibition via fatty acid oxidation and reduced cell proliferation (AOP 601, as molecular initiating event)
- Excessive reactive oxygen species leading to growth inhibition via oxidative DNA damage (AOP 602, as molecular initiating event)
- Excessive reactive oxygen species leading to growth inhibition via protein oxidation and cell cycle disruption (AOP 603, as molecular initiating event)
- Thyroid Hormone Excess Leading to Reduced, Swimming Performance via Hypomyelination (AOP 608, as key event)
- Peroxisome proliferator-activated receptor alpha activation leading to early life stage mortality via increased reactive oxygen species production (AOP 613, as key event)
- Calcineurin inhibitor induced nephrotoxicity leading to kidney failure (AOP 622, as key event)
- Increase in reactive oxygen species (ROS) leading to human amyotrophic lateral sclerosis (ALS) (AOP 636, as molecular initiating event)
- Co-exposure to microplastics and cadmium leading to progression from NAFLD to liver tumorigenesis (AOP 638, as molecular initiating event)
- ROS formation leading to growth inhibition modulated by the Keap1–Nrf2 antioxidant response (AOP 647, as molecular initiating event)

How it works:
Biological State: increased reactive oxygen species (ROS)
Biological compartment: an entire cell -- may be cytosolic, may also enter organelles.
Reactive oxygen species (ROS) are O2- derived molecules that can be both free radicals (e.g. superoxide, hydroxyl, peroxyl, alcoxyl) and non-radicals (hypochlorous acid, ozone and singlet oxygen) (Bedard and Krause 2007; Ozcan and Ogun 2015). ROS production occurs naturally in all kinds of tissues inside various cellular compartments, such as mitochondria and peroxisomes (Drew and Leeuwenburgh 2002; Ozcan and Ogun 2015). Furthermore, these molecules have an important function in the regulation of several biological processes – they might act as antimicrobial agents or triggers of animal gamete activation and capacitation (Goud et al. 2008; Parrish 2010; Bisht et al. 2017).
However, in environmental stress situations (exposure to radiation, chemicals, high temperatures) these molecules have its levels drastically increased, and overly interact with macromolecules, namely nucleic acids, proteins, carbohydrates and lipids, causing cell and tissue damage (Brieger et al. 2012; Ozcan and Ogun 2015).
Reactive oxygen species (ROS) refers to the chemical species superoxide, hydrogen peroxide, and their secondary reactive products. In the biological context, ROS are signaling molecules with important roles in cell energy metabolism, cell proliferation, and fate. Therefore, balancing ROS levels at the cellular and tissue level is an important part of many biological processes. Disbalance, mainly an increase in ROS levels, can cause cell dysfunction and irreversible cell damage.
ROS are produced from both exogenous stressors and normal endogenous cellular processes, such as the mitochondrial electron transport chain (ETC). Inhibition of the ETC can result in the accumulation of ROS. Exposure to chemicals, heavy metal ions, or ionizing radiation can also result in increased production of ROS. Chemicals and heavy metal ions can deplete cellular antioxidants reducing the cell’s ability to control cellular ROS and resulting in the accumulation of ROS. Cellular antioxidants include glutathione (GSH), protein sulfhydryl groups, superoxide dismutase (SOD).
ROS are radicals, ions, or molecules that have a single unpaired electron in their outermost shell of electrons, which can be categorized into two groups: free oxygen radicals and non-radical ROS [Liou et al., 2010].
<Free oxygen radicals>
superoxide | O2·-
hydroxyl radical | ·OH
nitric oxide | NO·
organic radicals | R·
peroxyl radicals | ROO·
alkoxyl radicals | RO·
thiyl radicals | RS·
sulfonyl radicals | ROS·
thiyl peroxyl radicals | RSOO·
disulfides | RSSR
<Non-radical ROS>
hydrogen peroxide | H2O2
singlet oxygen | 1O2
ozone/trioxygen | O3
organic hydroperoxides | ROOH
hypochlorite | ClO-
peroxynitrite | ONOO-
nitrosoperoxycarbonate anion | O=NOOCO2-
nitrocarbonate anion | O2NOCO2-
dinitrogen dioxide | N2O2
nitronium | NO2+
highly reactive lipid- or carbohydrate-derived carbonyl compounds
Potential sources of ROS include NADPH oxidase, xanthine oxidase, mitochondria, nitric oxide synthase, cytochrome P450, lipoxygenase/cyclooxygenase, and monoamine oxidase [Granger et al., 2015]. ROS are generated through NADPH oxidases consisting of p47phox and p67phox. ROS are generated through xanthine oxidase activation in sepsis [Ramos et al., 2018]. Arsenic produces ROS [Zhang et al., 2011]. Mitochondria-targeted paraquat and metformin mediate ROS production [Chowdhury et al., 2020]. ROS are generated by bleomycin [Lu et al., 2010]. Radiation induces dose-dependent ROS production [Ji et al., 2019].
ROS are generated in the course of cellular respiration, metabolism, cell signaling, and inflammation [Dickinson and Chang 2011; Egea et al. 2017]. Hydrogen peroxide is also made by the endoplasmic reticulum in the course of protein folding. Nitric oxide (NO) is produced at the highest levels by nitric oxide synthase in endothelial cells and phagocytes. NO production is one of the main mechanisms by which phagocytes kill bacteria [Wang et al., 2017]. The other species are produced by reactions with superoxide or peroxide, or by other free radicals or enzymes.
ROS activity is principally local. Most ROS have short half-lives, ranging from nano- to milliseconds, so diffusion is limited, while reactive nitrogen species (RNS) nitric oxide or peroxynitrite can survive long enough to diffuse across membranes [Calcerrada et al. 2011]. Consequently, local concentrations of ROS are much higher than average cellular concentrations, and signaling is typically controlled by colocalization with redox buffers [Dickinson and Chang 2011; Egea et al. 2017].
Although their existence is limited temporally and spatially, ROS interact with other ROS or with other nearby molecules to produce more ROS and participate in a feedback loop to amplify the ROS signal, which can increase RNS. Both ROS and RNS also move into neighboring cells, and ROS can increase intracellular ROS signaling in neighboring cells [Egea et al. 2017].
In the primary event, photoreactive chemicals are excited by the absorption of photon energy. The energy of the photoactivated chemicals transfer to oxygen and then generates the reactive oxygen species (ROS), including superoxide (O2−) via type I reaction and singlet oxygen (1O2) via type II reaction, as principal intermediate species in phototoxic reaction (Foote, 1991, Onoue et al. , 2009).

How it is measured or detected:
Photocolorimetric assays (Sharma et al. 2017; Griendling et al. 2016) or through commercial kits purchased from specialized companies.
Yuan, Yan, et al., (2013) described ROS monitoring by using H2-DCF-DA, a redox-sensitive fluorescent dye. Briefly, the harvested cells were incubated with H2-DCF-DA (50 µmol/L final concentration) for 30 min in the dark at 37°C. After treatment, cells were immediately washed twice, re-suspended in PBS, and analyzed on a BD-FACS Aria flow cytometry. ROS generation was based on fluorescent intensity which was recorded by excitation at 504 nm and emission at 529 nm.
Lipid peroxidation (LPO) can be measured as an indicator of oxidative stress damage Yen, Cheng Chien, et al., (2013).
Chattopadhyay, Sukumar, et al. (2002) assayed the generation of free radicals within the cells and their extracellular release in the medium by addition of yellow NBT salt solution (Park et al., 1968). Extracellular release of ROS converted NBT to a purple colored formazan. The cells were incubated with 100 ml of 1 mg/ml NBT solution for 1 h at 37 °C and the product formed was assayed at 550 nm in an Anthos 2001 plate reader. The observations of the ‘cell-free system’ were confirmed by cytological examination of parallel set of explants stained with chromogenic reactions for NO and ROS.
On the basis of the pathogenesis of drug-induced phototoxicity, a reactive oxygen species (ROS) assay was proposed to evaluate the phototoxic risk of chemicals. The ROS assay can monitor generation of ROS, such as singlet oxygen and superoxide, from photoirradiated chemicals, and the ROS data can be used to evaluate the photoreactivity of chemicals (Onoue et al. , 2014, Onoue et al. , 2013, Onoue and Tsuda, 2006). The ROS assay is a recommended approach by guidelines to evaluate the phototoxic risk of chemicals (ICH, 2014, PCPC, 2014).
<Direct detection>
Many fluorescent compounds can be used to detect ROS, some of which are specific, and others are less specific.
・ROS can be detected by fluorescent probes such as p-methoxy-phenol derivative [Ashoka et al., 2020].
・Chemiluminescence analysis can detect the superoxide, where some probes have a wider range for detecting hydroxyl radical, hydrogen peroxide, and peroxynitrite [Fuloria et al., 2021].
・ROS in the blood can be detected using superparamagnetic iron oxide nanoparticles (SPION)-based biosensor [Lee et al., 2020].
・Hydrogen peroxide (H2O2) can be detected with a colorimetric probe, which reacts with H2O2 in a 1:1 stoichiometry to produce a bright pink colored product, followed by the detection with a standard colorimetric microplate reader with a filter in the 540-570 nm range.
・The levels of ROS can be quantified using multiple-step amperometry using a stainless steel counter electrode and non-leak Ag|AgCl reference node [Flaherty et al., 2017].
・Singlet oxygen can be measured by monitoring the bleaching of p-nitrosodimethylaniline at 440 nm using a spectrophotometer with imidazole as a selective acceptor of singlet oxygen [Onoue et al., 2014].
<Indirect Detection>
Alternative methods involve the detection of redox-dependent changes to cellular constituents such as proteins, DNA, lipids, or glutathione [Dickinson and Chang 2011; Wang et al. 2013; Griendling et al. 2016]. However, these methods cannot generally distinguish between the oxidative species behind the changes and cannot provide good resolution for the kinetics of oxidative activity.

Taxonomic applicability:
ROS is a normal constituent found in all organisms, lifestages, and sexes.

References:
Akai, K., et al. (2004). "Ability of ferric nitrilotriacetate complex with three pH-dependent conformations to induce lipid peroxidation." Free Radic Res. Sep;38(9):951-62. doi: 10.1080/1071576042000261945
Ashoka, A. H., et al. (2020). "Recent Advances in Fluorescent Probes for Detection of HOCl and HNO." ACS omega, 5(4), 1730-1742. doi:10.1021/acsomega.9b03420
B.H. Park, S.M. Fikrig, E.M. Smithwick Infection and nitroblue tetrazolium reduction by neutrophils: a diagnostic aid Lancet, 2 (1968), pp. 532-534
Bedard, Karen, and Karl-Heinz Krause. 2007. “The NOX Family of ROS-Generating NADPH Oxidases: Physiology and Pathophysiology.” Physiological Reviews 87 (1): 245–313.
Bisht, Shilpa, Muneeb Faiq, Madhuri Tolahunase, and Rima Dada. 2017. “Oxidative Stress and Male Infertility.” Nature Reviews. Urology 14 (8): 470–85.
Brieger, K., S. Schiavone, F. J. Miller Jr, and K-H Krause. 2012. “Reactive Oxygen Species: From Health to Disease.” Swiss Medical Weekly 142 (August): w13659.
Calcerrada, P., et al. (2011). "Nitric oxide-derived oxidants with a focus on peroxynitrite: molecular targets, cellular responses and therapeutic implications." Curr Pharm Des 17(35): 3905-3932.
Chattopadhyay, Sukumar, et al. "Apoptosis and necrosis in developing brain cells due to arsenic toxicity and protection with antioxidants." Toxicology letters 136.1 (2002): 65-76.
Chowdhury, A. R., et al. (2020). "Mitochondria-targeted paraquat and metformin mediate ROS production to induce multiple pathways of retrograde signaling: A dose-dependent phenomenon." Redox Biol. doi: 10.1016/j.redox.2020.101606. PMID: 32604037; PMCID: PMC7327929.
Dickinson, B. C. and Chang C. J. (2011). "Chemistry and biology of reactive oxygen species in signaling or stress responses." Nature chemical biology 7(8): 504-511.
Drew, Barry, and Christiaan Leeuwenburgh. 2002. “Aging and the Role of Reactive Nitrogen Species.” Annals of the New York Academy of Sciences 959 (April): 66–81.
Egea, J., et al. (2017). "European contribution to the study of ROS: A summary of the findings and prospects for the future from the COST action BM1203 (EU-ROS)." Redox biology 13: 94-162.
Flaherty, R. L., et al. (2017). "Glucocorticoids induce production of reactive oxygen species/reactive nitrogen species and DNA damage through an iNOS mediated pathway in breast cancer." Breast Cancer Research, 19(1), 1–13. https://doi.org/10.1186/s13058-017-0823-8
Foote CS. Definition of type I and type II photosensitized oxidation. Photochem Photobiol. 1991;54:659.
Fuloria, S., et al. (2021). "Comprehensive Review of Methodology to Detect Reactive Oxygen Species (ROS) in Mammalian Species and Establish Its Relationship with Antioxidants and Cancer." Antioxidants (Basel, Switzerland) 10(1) 128. doi:10.3390/antiox10010128
Go, Y. M. and Jones, D. P. (2013). "The redox proteome." J Biol Chem 288(37): 26512-26520.
Goud, Anuradha P., Pravin T. Goud, Michael P. Diamond, Bernard Gonik, and Husam M. Abu-Soud. 2008. “Reactive Oxygen Species and Oocyte Aging: Role of Superoxide, Hydrogen Peroxide, and Hypochlorous Acid.” Free Radical Biology & Medicine 44 (7): 1295–1304.
Granger, D. N. and Kvietys, P. R. (2015). "Reperfusion injury and reactive oxygen species: The evolution of a concept" Redox Biol. doi: 10.1016/j.redox.2015.08.020. PMID: 26484802; PMCID: PMC4625011.
Griendling, K. K., et al. (2016). "Measurement of Reactive Oxygen Species, Reactive Nitrogen Species, and Redox-Dependent Signaling in the Cardiovascular System: A Scientific Statement From the American Heart Association." Circulation research 119(5): e39-75.
Griendling, Kathy K., Rhian M. Touyz, Jay L. Zweier, Sergey Dikalov, William Chilian, Yeong-Renn Chen, David G. Harrison, Aruni Bhatnagar, and American Heart Association Council on Basic Cardiovascular Sciences. 2016. “Measurement of Reactive Oxygen Species, Reactive Nitrogen Species, and Redox-Dependent Signaling in the Cardiovascular System: A Scientific Statement From the American Heart Association.” Circulation Research 119 (5): e39–75.
ICH. ICH Guideline S10 Guidance on Photosafety Evaluation of Pharmaceuticals.: International Council on Harmonisation of Technical Requirements for Registration of Pharmaceuticals for Human Use; 2014.
Itziou, A., et al. (2011). "In vivo and in vitro effects of metals in reactive oxygen species production, protein carbonylation, and DNA damage in land snails Eobania vermiculata." Archives of Environmental Contamination and Toxicology, 60(4), 697–707. https://doi.org/10.1007/s00244-010-9583-5
Ji, W. O., et al. "Quantitation of the ROS production in plasma and radiation treatments of biotargets." Sci Rep. 2019 Dec 27;9(1):19837. doi: 10.1038/s41598-019-56160-0. PMID: 31882663; PMCID: PMC6934759.
Kruk, J. and Aboul-Enein, H. Y. (2017). "Reactive Oxygen and Nitrogen Species in Carcinogenesis: Implications of Oxidative Stress on the Progression and Development of Several Cancer Types." Mini-Reviews in Medicinal Chemistry, 17:11. doi:10.2174/1389557517666170228115324
Lee, D. Y., et al. (2020). "PEGylated Bilirubin-coated Iron Oxide Nanoparticles as a Biosensor for Magnetic Relaxation Switching-based ROS Detection in Whole Blood." Theranostics, 10(5), 1997-2007. doi:10.7150/thno.39662
Li, Z., et al. (2020). "Inhibition of MiR-25 attenuates doxorubicin-induced apoptosis, reactive oxygen species production and DNA damage by targeting pten." International Journal of Medical Sciences, 17(10), 1415–1427. https://doi.org/10.7150/ijms.41980
Liou, G. Y. and Storz, P. "Reactive oxygen species in cancer." Free Radic Res. 2010 May;44(5):479-96. doi:10.3109/10715761003667554. PMID: 20370557; PMCID: PMC3880197.
Lu, Y., et al. (2010). "Phosphatidylinositol-3-kinase/akt regulates bleomycin-induced fibroblast proliferation and collagen production." American journal of respiratory cell and molecular biology, 42(4), 432–441. https://doi.org/10.1165/rcmb.2009-0002OC
Onoue, S., et al. (2013). "Establishment and intra-/inter-laboratory validation of a standard protocol of reactive oxygen species assay for chemical photosafety evaluation." J Appl Toxicol. 33(11):1241-50. doi: 10.1002/jat.2776. Epub 2012 Jun 13. PMID: 22696462.
Onoue S, Hosoi K, Toda T, Takagi H, Osaki N, Matsumoto Y, et al. Intra-/inter-laboratory validation study on reactive oxygen species assay for chemical photosafety evaluation using two different solar simulators. Toxicology in vitro : an international journal published in association with BIBRA. 2014;28:515-23.
Onoue S, Hosoi K, Wakuri S, Iwase Y, Yamamoto T, Matsuoka N, et al. Establishment and intra-/inter-laboratory validation of a standard protocol of reactive oxygen species assay for chemical photosafety evaluation. Journal of applied toxicology : JAT. 2013;33:1241-50.
Onoue S, Kawamura K, Igarashi N, Zhou Y, Fujikawa M, Yamada H, et al. Reactive oxygen species assay-based risk assessment of drug-induced phototoxicity: classification criteria and application to drug candidates. J Pharm Biomed Anal. 2008;47:967-72.
Onoue S, Seto Y, Gandy G, Yamada S. Drug-induced phototoxicity; an early in vitro identification of phototoxic potential of new drug entities in drug discovery and development. Current drug safety. 2009;4:123-36.
Onoue S, Tsuda Y. Analytical studies on the prediction of photosensitive/phototoxic potential of pharmaceutical substances. Pharmaceutical research. 2006;23:156-64.
Ozcan, Ayla, and Metin Ogun. 2015. “Biochemistry of Reactive Oxygen and Nitrogen Species.” In Basic Principles and Clinical Significance of Oxidative Stress, edited by Sivakumar Joghi Thatha Gowder. Rijeka: IntechOpen.
Parrish, A. R. 2010. “2.27 - Hypoxia/Ischemia Signaling.” In Comprehensive Toxicology (Second Edition), edited by Charlene A. McQueen, 529–42. Oxford: Elsevier.
PCPC. PCPC 2014 safety evaluation guidelines; Chapter 7: Evaluation of Photoirritation and Photoallergy potential. Personal Care Products Council; 2014.
Ramos, M. F. P., et al. (2018). "Xanthine oxidase inhibitors and sepsis." Int J Immunopathol Pharmacol. 32:2058738418772210. doi:10.1177/2058738418772210
Ravanat, J. L., et al. (2014). "Radiation-mediated formation of complex damage to DNA: a chemical aspect overview." Br J Radiol 87(1035): 20130715.
Schutzendubel, A. and Polle, A. (2002). "Plant responses to abiotic stresses: heavy metal-induced oxidative stress and protection by mycorrhization." Journal of Experimental Botany, 53(372), 1351–1365. https://doi.org/10.1093/jexbot/53.372.1351
Seto Y, Kato M, Yamada S, Onoue S. Development of micellar reactive oxygen species assay for photosafety evaluation of poorly water-soluble chemicals. Toxicology in vitro : an international journal published in association with BIBRA. 2013;27:1838-46.
Sharma, Gunjan, Nishant Kumar Rana, Priya Singh, Pradeep Dubey, Daya Shankar Pandey, and Biplob Koch. 2017. “p53 Dependent Apoptosis and Cell Cycle Delay Induced by Heteroleptic Complexes in Human Cervical Cancer Cells.” Biomedicine & Pharmacotherapy = Biomedecine & Pharmacotherapie 88 (April): 218–31.
Silva, R., et al. (2019). "Light exposure during growth increases riboflavin production, reactive oxygen species accumulation and DNA damage in Ashbya gossypii riboflavin-overproducing strains." FEMS Yeast Research, 19(1), 1–7. https://doi.org/10.1093/femsyr/foy114
Tsuchiya K, et al. (2005). "Oxygen radicals photo-induced by ferric nitrilotriacetate complex." Biochim Biophys Acta. 1725(1):111-9. doi:10.1016/j.bbagen.2005.05.001
Wang, J., et al. (2017). "Glucocorticoids Suppress Antimicrobial Autophagy and Nitric Oxide Production and Facilitate Mycobacterial Survival in Macrophages." Scientific reports, 7(1), 982. https://doi.org/10.1038/s41598-017-01174-9
Wang, X., et al. (2013). "Imaging ROS signaling in cells and animals." Journal of molecular medicine 91(8): 917-927.
Yen, Cheng Chien, et al. "Inorganic arsenic causes cell apoptosis in mouse cerebrum through an oxidative stress-regulated signaling pathway." Archives of toxicology 85 (2011): 565-575.
Yuan, Yan, et al. "Cadmium-induced apoptosis in primary rat cerebral cortical neurons culture is mediated by a calcium signaling pathway." PloS one 8.5 (2013): e64330.
Zhang, Z., et al. (2011). "Reactive oxygen species mediate arsenic induced cell transformation and tumorigenesis through Wnt/β-catenin pathway in human colorectal adenocarcinoma DLD1 cells. " Toxicology and Applied Pharmacology, 256(2), 114-121. doi:10.1016/j.taap.2011.07.016